# KSHV K1 to PI3K-NFKB signaling pathway
KEGG network element N00179, Homo sapiens
Type: Pathogen

## Definition
K1 -> PI3K

## Steps
1. K1 activates PI3K (PIK3CA, PIK3CB, PIK3CD).

## Perturbants
  K21669 (K1)  K1; KSHV protein K1

## Genes
  PIK3CA; phosphatidylinositol-4,5-bisphosphate 3-kinase catalytic subunit alpha (GeneID 5290)
  PIK3CB; phosphatidylinositol-4,5-bisphosphate 3-kinase catalytic subunit beta (GeneID 5291)
  PIK3CD; phosphatidylinositol-4,5-bisphosphate 3-kinase catalytic subunit delta (GeneID 5293)

## Network maps
  PI3K signaling (cancer) (nt06214)
  Kaposi sarcoma-associated herpesvirus (KSHV) (nt06164)

## Pathways
  Kaposi sarcoma-associated herpesvirus infection (hsa05167)

## Diseases
  Kaposi sarcoma (H00041)

## References
  Sousa-Squiavinato AC et al. Biology and oncogenicity of the Kaposi sarcoma herpesvirus K1 protein. Rev Med Virol 25:273-85 (2015) doi:10.1002/rmv.1843
  Abere B and Schulz TF. KSHV non-structural membrane proteins involved in the activation of intracellular signaling pathways and the pathogenesis of Kaposi's sarcoma. Curr Opin Virol 20:11-19 (2016) doi:10.1016/j.coviro.2016.07.008
  Wang L et al. Immortalization of primary endothelial cells by the K1 protein of Kaposi's sarcoma-associated herpesvirus. Cancer Res 66:3658-66 (2006) doi:10.1158/0008-5472.CAN-05-3680
